(3S)-3-Azaniumyl-4-[[(1S)-1-carboxylato-2-phenylethyl]amino]-4-oxobutanoate (Homo sapiens): relations recorded in HumanCyc
These relations were computed from reaction records, so a cited paper may support only one of the underlying steps.

(3S)-3-Azaniumyl-4-[[(1S)-1-carboxylato-2-phenylethyl]amino]-4-oxobutanoate is used to produce L-aspartate(1-); L-phenylalanine zwitterion.